Birc5 (MGI:MGI:1203517)
GO-CAM causal activity model. Organism: Mus musculus.

Annotated activities:
- Birc5 acts causally upstream of or within embryo development [mutant phenotype: PMID 11084331]
- Birc5 acts causally upstream of or within microtubule cytoskeleton organization [mutant phenotype: PMID 11084331]
- Birc5 acts causally upstream of or within regulation of mitotic cell cycle [mutant phenotype: PMID 19644667]
- Birc5 acts causally upstream of or within negative regulation of neuron apoptotic process (occurs in retina) [mutant phenotype: PMID 16049172]
- Birc5 acts causally upstream of or within negative regulation of neuron apoptotic process (occurs in brainstem) [mutant phenotype: PMID 16049172]
- Birc5 acts causally upstream of or within regulation of type B pancreatic cell proliferation [mutant phenotype: PMID 19644667]
- Birc5 acts causally upstream of or within negative regulation of apoptotic process [mutant phenotype: PMID 12679106]
- Birc5 acts causally upstream of or within negative regulation of neuron apoptotic process (occurs in spinal cord) [mutant phenotype: PMID 16049172]
- Birc5 acts causally upstream of or within regulation of insulin secretion involved in cellular response to glucose stimulus [mutant phenotype: PMID 19644667]
- Birc5 acts causally upstream of or within negative regulation of neuron apoptotic process (occurs in telencephalon) [mutant phenotype: PMID 16049172]
- Birc5 acts causally upstream of or within negative regulation of neuron apoptotic process (occurs in cerebellum) [mutant phenotype: PMID 16049172]
- Birc5 has protein binding; input Cdca8 [physical interaction: PMID 17881355]
Other statements:
- Birc5 (located in chromosome, centromeric region) [sequence orthology: PMID 11084331]
- Birc5 (located in cytoplasm) [direct assay: PMID 12679106]
- Birc5 (located in midbody) [sequence orthology: PMID 11084331]